MNXR134027: phosphoenolpyruvate carboxykinase (GTP)

Reaction: XTP (MNXM1102152) + oxaloacetate (MNXM46) = CO2 (MNXM13) + XDP (MNXM4133) + phosphoenolpyruvate (MNXM73)
Mass and charge balanced.
Compounds:
- XTP (MNXM1102152; chebi:61314), C10H11N4O15P3, charge -4, SMILES O=C1NC(=O)C2=C(N1)N([C@@H]1O[C@H](COP(=O)([O-])OP(=O)([O-])OP(=O)([O-])[O-])[C@@H](O)[C@H]1O)C=N2
- oxaloacetate (MNXM46; chebi:16452), C4H2O5, charge -2, SMILES O=C([O-])CC(=O)C(=O)[O-]
- CO2 (MNXM13; chebi:16526), CO2, charge 0, SMILES O=C=O
- XDP (MNXM4133; chebi:59884), C10H11N4O12P2, charge -3, SMILES O=C1NC(=O)C2=C(N1)N([C@@H]1O[C@H](COP(=O)([O-])OP(=O)([O-])[O-])[C@@H](O)[C@H]1O)C=N2
- phosphoenolpyruvate (MNXM73; chebi:58702), C3H2O6P, charge -3, SMILES C=C(OP(=O)([O-])[O-])C(=O)[O-]
EC numbers: 4.1.1.32 (phosphoenolpyruvate carboxykinase (GTP))

The same reaction in each source database:
- SABIO-RK 9817: Phosphoenolpyruvate + CO2 + XDP = XTP + Oxaloacetate
